Reactions recorded in HMDB (Homo sapiens)

2-(2,4-dihydroxyphenyl)-6-[(3,3-dimethyloxiran-2-yl)methyl]-5,7-dihydroxy-3,4-dihydro-2H-1-benzopyran-4-one = 6-{[2-(2,4-dihydroxyphenyl)-6-[(3,3-dimethyloxiran-2-yl)methyl]-7-hydroxy-4-oxo-3,4-dihydro-2H-1-benzopyran-5-yl]oxy}-3,4,5-trihydroxyoxane-2-carboxylic acid
3-(2,4-dihydroxyphenyl)-1-{3-[(3,3-dimethyloxiran-2-yl)methyl]-2,4,6-trihydroxyphenyl}prop-2-en-1-one = 6-{4-[3-(2,4-dihydroxyphenyl)prop-2-enoyl]-2-[(3,3-dimethyloxiran-2-yl)methyl]-3,5-dihydroxyphenoxy}-3,4,5-trihydroxyoxane-2-carboxylic acid
3-(2,4-dihydroxyphenyl)-1-{3-[(3,3-dimethyloxiran-2-yl)methyl]-2,4,6-trihydroxyphenyl}prop-2-en-1-one = 6-[4-(3-{3-[(3,3-dimethyloxiran-2-yl)methyl]-2,4,6-trihydroxyphenyl}-3-oxoprop-1-en-1-yl)-3-hydroxyphenoxy]-3,4,5-trihydroxyoxane-2-carboxylic acid
3-(2,4-dihydroxyphenyl)-1-{3-[(3,3-dimethyloxiran-2-yl)methyl]-2,4,6-trihydroxyphenyl}prop-2-en-1-one = 6-[2-(3-{3-[(3,3-dimethyloxiran-2-yl)methyl]-2,4,6-trihydroxyphenyl}-3-oxoprop-1-en-1-yl)-5-hydroxyphenoxy]-3,4,5-trihydroxyoxane-2-carboxylic acid
3-(2,4-dihydroxyphenyl)-1-{3-[(3,3-dimethyloxiran-2-yl)methyl]-2,4,6-trihydroxyphenyl}prop-2-en-1-one = 6-{2-[3-(2,4-dihydroxyphenyl)prop-2-enoyl]-4-[(3,3-dimethyloxiran-2-yl)methyl]-3,5-dihydroxyphenoxy}-3,4,5-trihydroxyoxane-2-carboxylic acid
3-(2,4-dihydroxyphenyl)-1-{3-[(3,3-dimethyloxiran-2-yl)methyl]-2,4,6-trihydroxyphenyl}prop-2-en-1-one = 6-{2-[3-(2,4-dihydroxyphenyl)prop-2-enoyl]-6-[(3,3-dimethyloxiran-2-yl)methyl]-3,5-dihydroxyphenoxy}-3,4,5-trihydroxyoxane-2-carboxylic acid
3-(2,4-dihydroxyphenyl)-1-{3-[(3,3-dimethyloxiran-2-yl)methyl]-2,4,6-trihydroxyphenyl}propan-1-one = 6-{4-[3-(2,4-dihydroxyphenyl)propanoyl]-2-[(3,3-dimethyloxiran-2-yl)methyl]-3,5-dihydroxyphenoxy}-3,4,5-trihydroxyoxane-2-carboxylic acid
3-(2,4-dihydroxyphenyl)-1-{3-[(3,3-dimethyloxiran-2-yl)methyl]-2,4,6-trihydroxyphenyl}propan-1-one = 6-[4-(3-{3-[(3,3-dimethyloxiran-2-yl)methyl]-2,4,6-trihydroxyphenyl}-3-oxopropyl)-3-hydroxyphenoxy]-3,4,5-trihydroxyoxane-2-carboxylic acid
3-(2,4-dihydroxyphenyl)-1-{3-[(3,3-dimethyloxiran-2-yl)methyl]-2,4,6-trihydroxyphenyl}propan-1-one = 6-[2-(3-{3-[(3,3-dimethyloxiran-2-yl)methyl]-2,4,6-trihydroxyphenyl}-3-oxopropyl)-5-hydroxyphenoxy]-3,4,5-trihydroxyoxane-2-carboxylic acid
3-(2,4-dihydroxyphenyl)-1-{3-[(3,3-dimethyloxiran-2-yl)methyl]-2,4,6-trihydroxyphenyl}propan-1-one = 6-{2-[3-(2,4-dihydroxyphenyl)propanoyl]-4-[(3,3-dimethyloxiran-2-yl)methyl]-3,5-dihydroxyphenoxy}-3,4,5-trihydroxyoxane-2-carboxylic acid
3-(2,4-dihydroxyphenyl)-1-{3-[(3,3-dimethyloxiran-2-yl)methyl]-2,4,6-trihydroxyphenyl}propan-1-one = 6-{2-[3-(2,4-dihydroxyphenyl)propanoyl]-6-[(3,3-dimethyloxiran-2-yl)methyl]-3,5-dihydroxyphenoxy}-3,4,5-trihydroxyoxane-2-carboxylic acid
5,7-dihydroxy-6-(3-methylbut-2-en-1-yl)-2-(2,4,5-trihydroxyphenyl)-3,4-dihydro-2H-1-benzopyran-4-one = 6-{5-[5,7-dihydroxy-6-(3-methylbut-2-en-1-yl)-4-oxo-3,4-dihydro-2H-1-benzopyran-2-yl]-2,4-dihydroxyphenoxy}-3,4,5-trihydroxyoxane-2-carboxylic acid
5,7-dihydroxy-6-(3-methylbut-2-en-1-yl)-2-(2,4,5-trihydroxyphenyl)-3,4-dihydro-2H-1-benzopyran-4-one = 3,4,5-trihydroxy-6-{[5-hydroxy-6-(3-methylbut-2-en-1-yl)-4-oxo-2-(2,4,5-trihydroxyphenyl)-3,4-dihydro-2H-1-benzopyran-7-yl]oxy}oxane-2-carboxylic acid
5,7-dihydroxy-6-(3-methylbut-2-en-1-yl)-2-(2,4,5-trihydroxyphenyl)-3,4-dihydro-2H-1-benzopyran-4-one = 6-{4-[5,7-dihydroxy-6-(3-methylbut-2-en-1-yl)-4-oxo-3,4-dihydro-2H-1-benzopyran-2-yl]-2,5-dihydroxyphenoxy}-3,4,5-trihydroxyoxane-2-carboxylic acid
5,7-dihydroxy-6-(3-methylbut-2-en-1-yl)-2-(2,4,5-trihydroxyphenyl)-3,4-dihydro-2H-1-benzopyran-4-one = 6-{2-[5,7-dihydroxy-6-(3-methylbut-2-en-1-yl)-4-oxo-3,4-dihydro-2H-1-benzopyran-2-yl]-4,5-dihydroxyphenoxy}-3,4,5-trihydroxyoxane-2-carboxylic acid
5,7-dihydroxy-6-(3-methylbut-2-en-1-yl)-2-(2,4,5-trihydroxyphenyl)-3,4-dihydro-2H-1-benzopyran-4-one = 3,4,5-trihydroxy-6-{[7-hydroxy-6-(3-methylbut-2-en-1-yl)-4-oxo-2-(2,4,5-trihydroxyphenyl)-3,4-dihydro-2H-1-benzopyran-5-yl]oxy}oxane-2-carboxylic acid
1-[2,4,6-trihydroxy-3-(3-methylbut-2-en-1-yl)phenyl]-3-(2,4,5-trihydroxyphenyl)prop-2-en-1-one = 6-(2,4-dihydroxy-5-{3-oxo-3-[2,4,6-trihydroxy-3-(3-methylbut-2-en-1-yl)phenyl]prop-1-en-1-yl}phenoxy)-3,4,5-trihydroxyoxane-2-carboxylic acid
1-[2,4,6-trihydroxy-3-(3-methylbut-2-en-1-yl)phenyl]-3-(2,4,5-trihydroxyphenyl)prop-2-en-1-one = 6-[3,5-dihydroxy-2-(3-methylbut-2-en-1-yl)-4-[3-(2,4,5-trihydroxyphenyl)prop-2-enoyl]phenoxy]-3,4,5-trihydroxyoxane-2-carboxylic acid
1-[2,4,6-trihydroxy-3-(3-methylbut-2-en-1-yl)phenyl]-3-(2,4,5-trihydroxyphenyl)prop-2-en-1-one = 6-(2,5-dihydroxy-4-{3-oxo-3-[2,4,6-trihydroxy-3-(3-methylbut-2-en-1-yl)phenyl]prop-1-en-1-yl}phenoxy)-3,4,5-trihydroxyoxane-2-carboxylic acid
1-[2,4,6-trihydroxy-3-(3-methylbut-2-en-1-yl)phenyl]-3-(2,4,5-trihydroxyphenyl)prop-2-en-1-one = 6-(4,5-dihydroxy-2-{3-oxo-3-[2,4,6-trihydroxy-3-(3-methylbut-2-en-1-yl)phenyl]prop-1-en-1-yl}phenoxy)-3,4,5-trihydroxyoxane-2-carboxylic acid
1-[2,4,6-trihydroxy-3-(3-methylbut-2-en-1-yl)phenyl]-3-(2,4,5-trihydroxyphenyl)prop-2-en-1-one = 6-[3,5-dihydroxy-4-(3-methylbut-2-en-1-yl)-2-[3-(2,4,5-trihydroxyphenyl)prop-2-enoyl]phenoxy]-3,4,5-trihydroxyoxane-2-carboxylic acid
1-[2,4,6-trihydroxy-3-(3-methylbut-2-en-1-yl)phenyl]-3-(2,4,5-trihydroxyphenyl)prop-2-en-1-one = 6-[3,5-dihydroxy-2-(3-methylbut-2-en-1-yl)-6-[3-(2,4,5-trihydroxyphenyl)prop-2-enoyl]phenoxy]-3,4,5-trihydroxyoxane-2-carboxylic acid
2-(2,4-dihydroxyphenyl)-5,7-dihydroxy-6-(3-methylbut-1-en-1-yl)-3-(3-methylbut-2-en-1-yl)-4H-chromen-4-one = 6-{4-[5,7-dihydroxy-6-(3-methylbut-1-en-1-yl)-3-(3-methylbut-2-en-1-yl)-4-oxo-4H-chromen-2-yl]-3-hydroxyphenoxy}-3,4,5-trihydroxyoxane-2-carboxylic acid
2-(2,4-dihydroxyphenyl)-5,7-dihydroxy-6-(3-methylbut-1-en-1-yl)-3-(3-methylbut-2-en-1-yl)-4H-chromen-4-one = 6-{2-[5,7-dihydroxy-6-(3-methylbut-1-en-1-yl)-3-(3-methylbut-2-en-1-yl)-4-oxo-4H-chromen-2-yl]-5-hydroxyphenoxy}-3,4,5-trihydroxyoxane-2-carboxylic acid
2-(2,4-dihydroxyphenyl)-5,7-dihydroxy-6-(3-methylbut-1-en-1-yl)-3-(3-methylbut-2-en-1-yl)-4H-chromen-4-one = 6-{[2-(2,4-dihydroxyphenyl)-7-hydroxy-6-(3-methylbut-1-en-1-yl)-3-(3-methylbut-2-en-1-yl)-4-oxo-4H-chromen-5-yl]oxy}-3,4,5-trihydroxyoxane-2-carboxylic acid
2-(2,4-dihydroxyphenyl)-5,7-dihydroxy-6-(3-methylbut-1-en-1-yl)-3-(3-methylbut-2-en-1-yl)-4H-chromen-4-one = 6-{[2-(2,4-dihydroxyphenyl)-5-hydroxy-6-(3-methylbut-1-en-1-yl)-3-(3-methylbut-2-en-1-yl)-4-oxo-4H-chromen-7-yl]oxy}-3,4,5-trihydroxyoxane-2-carboxylic acid
2-(2,4-dihydroxyphenyl)-5,7-dihydroxy-6-(3-methylbut-1-en-1-yl)-3-(3-methylbut-2-en-1-yl)-3,4-dihydro-2H-1-benzopyran-4-one = 6-{4-[5,7-dihydroxy-6-(3-methylbut-1-en-1-yl)-3-(3-methylbut-2-en-1-yl)-4-oxo-3,4-dihydro-2H-1-benzopyran-2-yl]-3-hydroxyphenoxy}-3,4,5-trihydroxyoxane-2-carboxylic acid
2-(2,4-dihydroxyphenyl)-5,7-dihydroxy-6-(3-methylbut-1-en-1-yl)-3-(3-methylbut-2-en-1-yl)-3,4-dihydro-2H-1-benzopyran-4-one = 6-{2-[5,7-dihydroxy-6-(3-methylbut-1-en-1-yl)-3-(3-methylbut-2-en-1-yl)-4-oxo-3,4-dihydro-2H-1-benzopyran-2-yl]-5-hydroxyphenoxy}-3,4,5-trihydroxyoxane-2-carboxylic acid
2-(2,4-dihydroxyphenyl)-5,7-dihydroxy-6-(3-methylbut-1-en-1-yl)-3-(3-methylbut-2-en-1-yl)-3,4-dihydro-2H-1-benzopyran-4-one = 6-{[2-(2,4-dihydroxyphenyl)-7-hydroxy-6-(3-methylbut-1-en-1-yl)-3-(3-methylbut-2-en-1-yl)-4-oxo-3,4-dihydro-2H-1-benzopyran-5-yl]oxy}-3,4,5-trihydroxyoxane-2-carboxylic acid
2-(2,4-dihydroxyphenyl)-5,7-dihydroxy-6-(3-methylbut-1-en-1-yl)-3-(3-methylbut-2-en-1-yl)-3,4-dihydro-2H-1-benzopyran-4-one = 6-{[2-(2,4-dihydroxyphenyl)-5-hydroxy-6-(3-methylbut-1-en-1-yl)-3-(3-methylbut-2-en-1-yl)-4-oxo-3,4-dihydro-2H-1-benzopyran-7-yl]oxy}-3,4,5-trihydroxyoxane-2-carboxylic acid
3-(3-hydroxyphenyl)-1-{2,4,6-trihydroxy-3-[3,4,5-trihydroxy-6-(hydroxymethyl)oxan-2-yl]phenyl}propan-1-one = 6-{3,5-dihydroxy-2-[3-(3-hydroxyphenyl)propanoyl]-6-[3,4,5-trihydroxy-6-(hydroxymethyl)oxan-2-yl]phenoxy}-3,4,5-trihydroxyoxane-2-carboxylic acid
3-(3-hydroxyphenyl)-1-{2,4,6-trihydroxy-3-[3,4,5-trihydroxy-6-(hydroxymethyl)oxan-2-yl]phenyl}propan-1-one = 3,4,5-trihydroxy-6-[3-(3-oxo-3-{2,4,6-trihydroxy-3-[3,4,5-trihydroxy-6-(hydroxymethyl)oxan-2-yl]phenyl}propyl)phenoxy]oxane-2-carboxylic acid
3-(3-hydroxyphenyl)-1-{2,4,6-trihydroxy-3-[3,4,5-trihydroxy-6-(hydroxymethyl)oxan-2-yl]phenyl}propan-1-one = 6-{3,5-dihydroxy-2-[3-(3-hydroxyphenyl)propanoyl]-4-[3,4,5-trihydroxy-6-(hydroxymethyl)oxan-2-yl]phenoxy}-3,4,5-trihydroxyoxane-2-carboxylic acid
3-(3-hydroxyphenyl)-1-{2,4,6-trihydroxy-3-[3,4,5-trihydroxy-6-(hydroxymethyl)oxan-2-yl]phenyl}propan-1-one = 6-{3,5-dihydroxy-4-[3-(3-hydroxyphenyl)propanoyl]-2-[3,4,5-trihydroxy-6-(hydroxymethyl)oxan-2-yl]phenoxy}-3,4,5-trihydroxyoxane-2-carboxylic acid
3-(3-hydroxyphenyl)-1-{2,4,6-trihydroxy-3-[3,4,5-trihydroxy-6-(hydroxymethyl)oxan-2-yl]phenyl}propan-1-one = [4,5-dihydroxy-2-(hydroxymethyl)-6-{2,4,6-trihydroxy-3-[3-(3-hydroxyphenyl)propanoyl]phenyl}oxan-3-yl]oxidanesulfonic acid
3-(3-hydroxyphenyl)-1-{2,4,6-trihydroxy-3-[3,4,5-trihydroxy-6-(hydroxymethyl)oxan-2-yl]phenyl}propan-1-one = [3,5-dihydroxy-2-(hydroxymethyl)-6-{2,4,6-trihydroxy-3-[3-(3-hydroxyphenyl)propanoyl]phenyl}oxan-4-yl]oxidanesulfonic acid
3-(3-hydroxyphenyl)-1-{2,4,6-trihydroxy-3-[3,4,5-trihydroxy-6-(hydroxymethyl)oxan-2-yl]phenyl}propan-1-one = [4,5-dihydroxy-6-(hydroxymethyl)-2-{2,4,6-trihydroxy-3-[3-(3-hydroxyphenyl)propanoyl]phenyl}oxan-3-yl]oxidanesulfonic acid
8-{[3-(hydroxymethyl)-3-methyloxiran-2-yl]methyl}-7-methoxy-2H-chromen-2-one = 2-amino-4-({1-[(carboxymethyl)-C-hydroxycarbonimidoyl]-2-{[1,3-dihydroxy-4-(7-methoxy-2-oxo-2H-chromen-8-yl)-2-methylbutan-2-yl]sulfanyl}ethyl}-C-hydroxycarbonimidoyl)butanoic acid